Cross-talk between O-GlcNAc, phosphorylation, and redox signaling
Protein O-GlcNAcylation: a new signaling paradigm for the cardiovascular system. Boglarka Laczy, et al. Am J Physiol Heart Circ Physiol. 2009 Jan;296(1):H13-H28. PMC2637779, F4

Cross-talk between O-GlcNAc, phosphorylation, and redox signaling. A: phosphorylation of endothelial nitric oxide (NO) synthase (eNOS) at Ser1177 results in increased eNOS activity and NO production, whereas O-GlcNAcylation of the same site leads to decreased enzyme activity and NO production. B: theoretically, O-GlcNAc-dependent reactions are not limited to interactions with specific proteins but rather act to regulate an entire pathway. For example, O-GlcNAc modification of eNOS decreases its activity and NO production. At the same site, Akt-mediated phosphorylation and activation of eNOS leads to increased NO-production. However, Akt is also subject to O-GlcNAcylation, which reduces its activity, thereby inhibiting eNOS phosphorylation and NO production.

Automatic matches of the figure's words to Homo sapiens gene names (unchecked): AKT2, NOS3, OFCC1, AKT1, AKT3, OGT
